# oxytetracycline:coenzyme-F420 oxidoreductase
KEGG reaction R09192

Equation:
Oxytetracycline + Coenzyme F420 <=> 5a,11a-Dehydrooxytetracycline + Reduced coenzyme F420

Compounds:
* Coenzyme F420 (C00876, C29H36N5O18P)
* Reduced coenzyme F420 (C01080, C29H38N5O18P)
* Oxytetracycline (C06624, C22H24N2O9)
* 5a,11a-Dehydrooxytetracycline (C18296, C22H22N2O9)

Substrate-product pairs:
* Oxytetracycline / 5a,11a-Dehydrooxytetracycline (RC02461)

Pathways:
* Tetracycline biosynthesis (map00253)
* Biosynthesis of type II polyketide products (map01057)
* Metabolic pathways (map01100)
* Biosynthesis of secondary metabolites (map01110)

Modules:
* Tetracycline/oxytetracycline biosynthesis, pretetramide => tetracycline/oxytetracycline (M00780)

Enzymes:
* 5a,11a-dehydrotetracycline reductase (EC 1.3.98.4)

Orthologs:
* 5a,11a-dehydrotetracycline reductase (oxyR, ctcR, K21301)

Cross-references:
* RHEA: 50395

References:
* Wang P et al. Uncovering the enzymes that catalyze the final steps in oxytetracycline biosynthesis. J Am Chem Soc 135:7138-41 (2013) PMID:23621493
